Relations of Homo sapiens NDUFB8 in Recon X, through Pathway Commons
Pathway Commons derived these pairs by rule from the database's reactions. Any PMIDs belong to those reactions, and may not test the pair.

NDUFB8 catalyses a step that follows the step catalysed by ABAT [PMID 2925663, 7721088, 8155713, 8269919, 8786138, 9417993 and 1 more]; ALDH1B1 [PMID 7180843, 10453733, 11047755, 19185523, 19185524]; ALDH2 [PMID 7180843, 10453733, 11047755, 19185523, 19185524]; ALDH3A2 [PMID 7180843, 10453733, 11047755, 19185523, 19185524]; ALDH7A1 [PMID 7180843, 10453733, 11047755, 19185523, 19185524]; ALDH9A1 [PMID 7180843, 10453733, 11047755, 19185523, 19185524]; CFAP410 [PMID 340460, 2115809, 2923620, 3338458, 7180843, 8401296 and 8 more]; COQ3 [PMID 1965190, 7180843, 7380842, 10777520, 11051212, 19185523 and 1 more]; ENTPD1 [PMID 3081514, 7180843, 19185523, 19185524]; ENTPD3 [PMID 3081514, 7180843, 19185523, 19185524]; ENTPD8 [PMID 3081514, 7180843, 19185523, 19185524]; LEFTY1 [PMID 3597357, 7180843, 9214289, 19185523, 19185524]; MARK1 [PMID 340460, 2115809, 2923620, 3338458, 7180843, 8401296 and 8 more]; PFKL [PMID 340460, 2115809, 2923620, 3338458, 7180843, 8401296 and 8 more]; PFKM [PMID 340460, 2115809, 2923620, 3338458, 7180843, 8401296 and 8 more]; PFKP [PMID 340460, 2115809, 2923620, 3338458, 7180843, 8401296 and 8 more]; PYCR1 [PMID 3597357, 7180843, 9214289, 19185523, 19185524]; PYCR2 [PMID 3597357, 7180843, 9214289, 19185523, 19185524]; PYCR3 [PMID 3597357, 7180843, 9214289, 19185523, 19185524]; VNN1 [PMID 7180843, 10453733, 11047755, 19185523, 19185524]; VNN2 [PMID 7180843, 10453733, 11047755, 19185523, 19185524]; VNN3P [PMID 7180843, 10453733, 11047755, 19185523, 19185524].
NDUFB8 catalyses a step that precedes the step catalysed by ABAT [PMID 2925663, 7721088, 8155713, 8269919, 8786138, 9417993 and 1 more]; ALDH1B1 [PMID 7180843, 10453733, 11047755, 19185523, 19185524]; ALDH2 [PMID 7180843, 10453733, 11047755, 19185523, 19185524]; ALDH3A2 [PMID 7180843, 10453733, 11047755, 19185523, 19185524]; ALDH7A1 [PMID 7180843, 10453733, 11047755, 19185523, 19185524]; ALDH9A1 [PMID 7180843, 10453733, 11047755, 19185523, 19185524]; CFAP410 [PMID 340460, 2115809, 2923620, 3338458, 7180843, 8401296 and 8 more]; ENTPD1 [PMID 3081514, 7180843, 19185523, 19185524]; ENTPD3 [PMID 3081514, 7180843, 19185523, 19185524]; ENTPD8 [PMID 3081514, 7180843, 19185523, 19185524]; LEFTY1 [PMID 3597357, 7180843, 9214289, 19185523, 19185524]; MARK1 [PMID 340460, 2115809, 2923620, 3338458, 7180843, 8401296 and 8 more]; PFKL [PMID 340460, 2115809, 2923620, 3338458, 7180843, 8401296 and 8 more]; PFKM [PMID 340460, 2115809, 2923620, 3338458, 7180843, 8401296 and 8 more]; PFKP [PMID 340460, 2115809, 2923620, 3338458, 7180843, 8401296 and 8 more]; PYCR1 [PMID 3597357, 7180843, 9214289, 19185523, 19185524]; PYCR2 [PMID 3597357, 7180843, 9214289, 19185523, 19185524]; PYCR3 [PMID 3597357, 7180843, 9214289, 19185523, 19185524]; VNN1 [PMID 7180843, 10453733, 11047755, 19185523, 19185524]; VNN2 [PMID 7180843, 10453733, 11047755, 19185523, 19185524]; VNN3P [PMID 7180843, 10453733, 11047755, 19185523, 19185524].
NDUFB8 controls consumption of 4-Aminobutanoate [PMID 2925663, 8155713, 8269919, 8786138, 9417993]; 4-ammoniobutanal [PMID 2925663, 8155713, 8269919, 8786138, 9417993]; coenzyme Q10 [PMID 7180843, 9878551, 11695836, 12231006, 12837546, 14741580 and 5 more].
NDUFB8 controls production of 4-Aminobutanoate [PMID 2925663, 8155713, 8269919, 8786138, 9417993]; 4-ammoniobutanal [PMID 2925663, 8155713, 8269919, 8786138, 9417993]; ubiquinol-10 [PMID 7180843, 19185523, 19185524].
NDUFB8 is in a complex with NDUFA1 [PMID 12611891, 14681455, 16756485, 16828051, 24344204, 30030361]; NDUFA10 [PMID 12611891, 14681455, 16756485, 16828051, 17438127, 24344204 and 1 more]; NDUFA11 [PMID 12611891, 14681455, 16756485, 16828051, 24344204, 30030361]; NDUFA12 [PMID 12611891, 14681455, 16756485, 16828051, 24344204, 30030361]; NDUFA13 [PMID 12611891, 14681455, 16756485, 16828051, 24344204, 30030361]; NDUFA2 [PMID 12611891, 14681455, 16756485, 16828051, 24344204, 30030361]; NDUFA3 [PMID 12611891, 14681455, 16756485, 16828051, 24344204, 30030361]; NDUFA4 [PMID 12611891, 15317750]; NDUFA5 [PMID 12611891, 14681455, 16756485, 16828051, 24344204, 30030361]; NDUFA6 [PMID 12611891, 14681455, 16756485, 16828051, 24344204, 30030361]; NDUFA7 [PMID 12611891, 14681455, 16756485, 16828051, 24344204, 30030361]; NDUFA8 [PMID 12611891, 14681455, 16756485, 16828051, 24344204, 30030361]; NDUFA9 [PMID 12611891, 14681455, 16756485, 16828051, 17438127, 24344204 and 1 more]; NDUFAB1 [PMID 12611891, 14681455, 15317750, 16756485, 16828051, 24344204 and 1 more]; NDUFB1 [PMID 12611891, 14681455, 15317750, 16756485, 16828051, 24344204 and 1 more]; NDUFB10 [PMID 12611891, 14681455, 15317750, 16756485, 16828051, 24344204 and 1 more]; NDUFB2 [PMID 12611891, 14681455, 15317750, 16756485, 16828051, 24344204 and 1 more]; NDUFB3 [PMID 12611891, 14681455, 15317750, 16756485, 16828051, 24344204 and 1 more]; NDUFB4 [PMID 12611891, 14681455, 15317750, 16756485, 16828051, 24344204 and 1 more]; NDUFB5 [PMID 12611891, 14681455, 15317750, 16756485, 16828051, 24344204 and 1 more]; NDUFB6 [PMID 12611891, 14681455, 15317750, 16756485, 16828051, 24344204 and 1 more]; NDUFB7 [PMID 12611891, 14681455, 15317750, 16756485, 16828051, 24344204 and 1 more]; NDUFB9 [PMID 12611891, 14681455, 15317750, 16756485, 16828051, 24344204 and 1 more]; NDUFC1 [PMID 12611891, 14681455, 16756485, 16828051, 24344204, 30030361]; NDUFC2 [PMID 12611891, 14681455, 15317750, 16756485, 16828051, 24344204 and 1 more].
NDUFB8 is in a complex with NDUFS1 [PMID 12611891, 14681455, 16756485, 16828051, 17438127, 24344204 and 1 more]; NDUFS2 [PMID 12611891, 14681455, 16756485, 16828051, 17438127, 24344204 and 1 more]; NDUFS3 [PMID 12611891, 14681455, 16756485, 16828051, 24344204, 30030361]; NDUFS4 [PMID 12611891, 14681455, 16756485, 16828051, 17438127, 24344204 and 1 more]; NDUFS5 [PMID 12611891, 14681455, 16756485, 16828051, 24344204, 30030361]; NDUFS6 [PMID 12611891, 14681455, 16756485, 16828051, 17438127, 24344204 and 1 more]; NDUFS7 [PMID 12611891, 14681455, 16756485, 16828051, 17438127, 24344204 and 1 more]; NDUFS8 [PMID 12611891, 14681455, 16756485, 16828051, 24344204, 30030361]; NDUFV1 [PMID 12611891, 14681455, 16756485, 16828051, 17438127, 24344204 and 1 more]; NDUFV2 [PMID 12611891, 14681455, 16756485, 16828051, 17438127, 24344204 and 1 more]; NDUFV3 [PMID 12611891, 14681455, 16756485, 16828051, 17438127, 24344204 and 1 more]; TUSC3.